Curated chemical-gene interactions, Comparative Toxicogenomics Database
Organism: Homo sapiens

The compound binds to protein:
- GALE (PMID 25526675)

Interactions in context:
- [the compound co-treated with NAD] binds to UXS1 protein (PMID 25526675)

Effects on cell and tissue processes:
- [[Polystyrenes results in increased abundance of Microplastics] which affects metabolic process] which results in decreased abundance of the compound, in Liver, Epithelial Cells, Cell Line, Transformed (PMID 38065500)

Compound: Uridine Diphosphate Galactose (MeSH D014531)
